SMG1P3 (Homo sapiens): relations recorded in Comparative Toxicogenomics Database
Gene-to-gene relations here were derived automatically, often by joining two papers through a shared chemical. They need not mean that one gene acts on the other.

SMG1P3 has its state changed by AQP7 [PMID 11972053, 32406909]; AQP9 [PMID 11972053, 19341753, 32406909]; AS3MT [PMID 28537708, 32406909]; CTSL [PMID 23968587, 32406909]; GSTO1 [PMID 16930657, 32406909]; PNP [PMID 12928150, 19248796, 32406909]; SLCO1B1 [PMID 16479312, 32406909].
SMG1P3 is affected by 17beta-estradiol [PMID 31614463]; acrolein [PMID 32845096]; acrylamide [PMID 32763439]; arsenite(3-) [PMID 32406909]; doxorubicin [PMID 29803840]; leflunomide [PMID 28988120]; ozone [PMID 32845096]; perfluorooctanoic acid [PMID 36326898].
SMG1P3 is in a complex with G3BP1.